Organism: Nitrobacter hamburgensis (strain DSM 10229 / NCIMB 13809 / X14)

Sub-pathway: (S)-tetrahydrodipicolinate from L-aspartate
Step 3 of 4: 4-hydroxy-tetrahydrodipicolinate synthase, gene dapA (Nham_2262), UniProt Q1QL43, EC 4.3.3.7
  L-aspartate 4-semialdehyde + pyruvate = (2S,4S)-4-hydroxy-2,3,4,5-tetrahydrodipicolinate + H2O + H(+) [RHEA:34171]
  Location: Cytoplasm
  Function: Catalyzes the condensation of (S)-aspartate-beta-semialdehyde [(S)-ASA] and pyruvate to 4-hydroxy-tetrahydrodipicolinate (HTPA).
  Evidence for the pathway: by sequence model

Sub-pathway: LL-2,6-diaminopimelate from (S)-tetrahydrodipicolinate (succinylase route)
Step 1 of 3: 2,3,4,5-tetrahydropyridine-2,6-dicarboxylate N-succinyltransferase, gene dapD (Nham_3698), UniProt Q1QH73, EC 2.3.1.117
  (S)-2,3,4,5-tetrahydrodipicolinate + succinyl-CoA + H2O = (S)-2-succinylamino-6-oxoheptanedioate + CoA [RHEA:17325]
  Location: Cytoplasm
  Evidence for the pathway: by sequence model
Step 3 of 3: Succinyl-diaminopimelate desuccinylase, gene dapE (Nham_3697), UniProt Q1QH74, EC 3.5.1.18
  N-succinyl-(2S,6S)-2,6-diaminopimelate + H2O = (2S,6S)-2,6-diaminopimelate + succinate [RHEA:22608]
  Cofactors: Zn(2+), Co(2+)
  Evidence for the pathway: by sequence model

Sub-pathway: DL-2,6-diaminopimelate from LL-2,6-diaminopimelate
Step 1 of 1: Diaminopimelate epimerase, gene dapF (Nham_3575), UniProt Q1QHJ3, EC 5.1.1.7
  (2S,6S)-2,6-diaminopimelate = meso-2,6-diaminopimelate [RHEA:15393]
  Location: Cytoplasm
  Evidence for the pathway: by sequence model

Pathway: L-lysine biosynthesis via DAP pathway (amino-acid biosynthesis) in Nitrobacter hamburgensis (strain DSM 10229 / NCIMB 13809 / X14).
